Pathway figure: MicroRNA-223 attenuates LPS-induced inflammation in acute lung injury model via the NLRP3 inflammasome
Paper: MicroRNA-223 attenuates LPS-induced inflammation in an acute lung injury model via the NLRP3 inflammasome and TLR4/NF-κB signaling pathway via RHOB. Yurong Yan, et al. Int J Mol Med. 2019 Mar;43(3):1467-1477. PMC6365085, F9
Candidate Homo sapiens genes, from OCR of the figure and alias matching: TLR4, NLRP3, RHOB, IL1B

Caption: MicroRNA-223 attenuates LPS-induced inflammation in acute lung injury model via the NLRP3 inflammasome. LPS, lipopolysaccharide; RHOB, rho-related GTP-binding protein RhoB; TLR4, Toll-like receptor 4; NF-κB, nuclear factor-κB; NLRP3, NACHT, LRR and PYD domains-containing protein 3; IL, interleukin; ASC, PYD and CARD domain containing.
